A KEGG ortholog group

## Reactions catalysed
  Hydrogen sulfide + 2 Ferricytochrome c <=> Sulfur + 2 Ferrocytochrome c + 2 H+ (R09499)

## Pathways
  Sulfur metabolism (map00920)
  Metabolic pathways (map01100)
  Microbial metabolism in diverse environments (map01120)
  Sulfur cycle (map01320)

## Modules
  Sulfide oxidation, sulfide => sulfur (M00985)

This ortholog is cytochrome subunit of sulfide dehydrogenase.
KEGG ortholog K17230
Symbol: fccA

## Cross-references
  COG: COG2863

## References
  Dolata MM et al. Nucleotide sequence of the heme subunit of flavocytochrome c from the purple phototrophic bacterium, Chromatium vinosum. A 2.6-kilobase pair DNA fragment contains two multiheme cytochromes, a flavoprotein, and a homolog of human ankyrin. J Biol Chem 268:14426-31 (1993) PMID:8390993
  Reinartz M et al. Sulfide oxidation in the phototrophic sulfur bacterium Chromatium vinosum. Arch Microbiol 170:59-68 (1998) PMID:9639604
